Reaction: 4 PMF [side 1] + 4 H(+) [side 1] + 4 Cytochromes-C-Reduced [side 1] + O2 [side 2] = 4 PMF [side 2] + 4 an oxidized c-type cytochrome [side 1] + 2 H2O [side 2]
Mass and charge balanced. Transport between compartments.
Compounds:
- PMF (MNXM01; mnx:PMF), H, charge 1, SMILES [H+]
- H(+) (MNXM1; mnx:PROTON), H, charge 1, SMILES [H+]
- Cytochromes-C-Reduced (MNXM537; seedM:cpd26785), C34H32FeN4O4S2*2, charge -2, SMILES [*]SC(C)C1=C(C)C2=CC3=C(C(C)S[*])C(C)=C4C=C5C(C)=C(CCC(=O)[O-])C6=[N+]5[Fe-2]5(N2C1=CC1=C(C)C(CCC(=O)[O-])=C([CH+]6)N15)N43
- O2 (MNXM735438; chebi:15379), O2, charge 0, SMILES O=O
- an oxidized c-type cytochrome (MNXM230; metacycM:Cytochromes-C-Oxidized), C34H32FeN4O4S2*2, charge -1, SMILES [*]SC(C)C1=C(C)C2=CC3=C(C(C)S[*])C(C)=C4C=C5C(C)=C(CCC(=O)[O-])C6=[N+]5[Fe-]5(N7C(=CC1=[N+]25)C(C)=C(CCC(=O)[O-])C7=C6)N43
- H2O (WATER; mnx:WATER), H2O, charge 0, SMILES [H]O[H]

The same reaction in each source database:
- ModelSEED: O2 [inside] + 8 H+ [outside] + 4 Cytochromes-C-Reduced [outside] = 2 H2O [inside] + 4 H+ [inside] + 4 Cytochromes-C-Oxidized [outside]

Names: Complex_IV

Source identifiers: ModelSEED rxn30645
MetaNetX MNXR179319
